Glutathione
Danio rerio, Comparative Toxicogenomics Database, MeSH D005978

Interactions in context:
- Glutathione affects the reaction [Arsenic affects the activity of ABCC1 protein] (PMID 32470611)
- Glutathione promotes the reaction [Arsenic results in decreased expression of ABCC1 mRNA] (PMID 32470611)
- Glutathione inhibits the reaction [Hydrogen Peroxide results in increased expression of PINK1 mRNA] (PMID 24324558)
- [PON1 protein co-treated with Glutathione] results in increased glutathionylation of Dinitrochlorobenzene (PMID 28621814)
- Glutathione inhibits the reaction [Hydrogen Peroxide results in decreased expression of TH2 mRNA] (PMID 24324558)

Effects on cell and tissue processes:
- Glutathione inhibits the reaction [bisphenol A results in increased cell death], in Hair, Cells (PMID 25556122)
- Glutathione inhibits the reaction [Hydrogen Peroxide results in increased cellular response to oxidative stress], in Brain (PMID 24324558)
- [2-amino-3-methylimidazo(4,5-f)quinoline results in increased detection of oxidative stress] which results in decreased abundance of Glutathione, in Liver (PMID 34563632)
- [cyhalofop-butyl results in increased detection of oxidative stress] which results in decreased abundance of Glutathione, in Embryo, Nonmammalian (PMID 39929341)
- [Okadaic Acid results in increased detection of oxidative stress] which results in decreased abundance of Glutathione, in Embryo, Nonmammalian (PMID 35577138)
- [[Polystyrenes results in increased abundance of Microplastics analog] which results in increased detection of oxidative stress] which results in decreased abundance of Glutathione, in Intestines (PMID 38135083)
- [[[sodium arsenite results in increased abundance of Arsenic] co-treated with [Polystyrenes results in increased abundance of Microplastics analog]] results in increased detection of oxidative stress] which results in decreased abundance of Glutathione, in Intestines (PMID 38135083)
- [[sodium arsenite results in increased abundance of Arsenic] which results in increased detection of oxidative stress] which results in decreased abundance of Glutathione, in Intestines (PMID 38135083)
- [1-Methyl-4-phenyl-1,2,3,6-tetrahydropyridine affects glutathione biosynthetic process] which results in decreased abundance of Glutathione, in Embryo, Nonmammalian (PMID 32147576)
- brusatol inhibits the reaction [Rosmarinic Acid inhibits the reaction [[1-Methyl-4-phenyl-1,2,3,6-tetrahydropyridine affects glutathione biosynthetic process] which results in decreased abundance of Glutathione]], in Embryo, Nonmammalian (PMID 32147576)
- Rosmarinic Acid inhibits the reaction [[1-Methyl-4-phenyl-1,2,3,6-tetrahydropyridine affects glutathione biosynthetic process] which results in decreased abundance of Glutathione], in Embryo, Nonmammalian (PMID 32147576)
- [Sodium Fluoride results in increased glutathione catabolic process] which results in decreased abundance of Glutathione, in Liver (PMID 25798649)
- [1,1-bis(4-hydroxyphenyl)-2,2-dichloroethylene affects glutathione metabolic process] which results in increased abundance of Glutathione, in Tissues (PMID 36497860)
- [Acetaminophen affects glutathione metabolic process] which results in decreased abundance of Glutathione, in Liver (PMID 27485346)
- Adenosine Triphosphate promotes the reaction [[Arsenic affects glutathione metabolic process] which results in increased abundance of Glutathione], in Hepatocytes, Cells, Cultured, Intracellular Space (PMID 32470611)
- [Alloxan affects glutathione metabolic process] which results in decreased abundance of Glutathione, in Insulin-Secreting Cells (PMID 36089001)
- [Aluminum Chloride results in increased glutathione metabolic process] which results in decreased abundance of Glutathione, in Brain (PMID 35843305)
- [Amoxicillin affects glutathione metabolic process] which results in increased abundance of Glutathione, in Kidney (PMID 39910692)
- [Arsenic affects glutathione metabolic process] which results in decreased secretion of Glutathione, in Hepatocytes, Cells, Cultured, Extracellular Fluid (PMID 32470611)
- [Arsenic affects glutathione metabolic process] which results in increased abundance of Glutathione, in Hepatocytes, Cells, Cultured, Intracellular Space (PMID 32470611)
- Arsenic Trioxide inhibits the reaction [[Amoxicillin affects glutathione metabolic process] which results in increased abundance of Glutathione], in Kidney (PMID 39910692)
- [[[Arsenic Trioxide results in increased abundance of Arsenic] co-treated with [Sodium Fluoride results in increased abundance of Fluorides]] affects glutathione metabolic process] which results in decreased abundance of Glutathione, in Liver (PMID 31195325)
- [[Arsenic Trioxide results in increased abundance of Arsenic] which affects glutathione metabolic process] which results in decreased abundance of Glutathione, in Liver (PMID 31195325)
- [[Arsenic Trioxide results in increased abundance of Arsenic] which affects glutathione metabolic process] which results in increased abundance of Glutathione, in Liver (PMID 38402821)
- [[azo rubin S co-treated with bisphenol A] affects glutathione metabolic process] which results in decreased abundance of Glutathione, in Embryo, Nonmammalian (PMID 38992409)
- [betulin affects glutathione metabolic process] which results in increased abundance of Glutathione, in Testis (PMID 33722738)
- [bisphenol A affects glutathione metabolic process] which results in decreased abundance of Glutathione, in Embryo, Nonmammalian (PMID 36106391, 38992409)
- [bisphenol AF affects glutathione metabolic process] which results in decreased abundance of Glutathione, in Embryo, Nonmammalian (PMID 37423901)
- [bisphenol AF affects glutathione metabolic process] which results in decreased abundance of Glutathione, in Liver (PMID 37556959)
- [bisphenol F affects glutathione metabolic process] which results in increased abundance of Glutathione, in Tissues (PMID 36497860)
- [bisphenol S affects glutathione metabolic process] which results in increased abundance of Glutathione, in Tissues (PMID 36497860)
- [bisphenol Z affects glutathione metabolic process] which results in increased abundance of Glutathione, in Tissues (PMID 36497860)
- Buthionine Sulfoximine inhibits the reaction [[Arsenic affects glutathione metabolic process] which results in increased abundance of Glutathione], in Hepatocytes, Cells, Cultured, Intracellular Space (PMID 32470611)
- [butylparaben affects glutathione metabolic process] which results in decreased abundance of Glutathione, in Insulin-Secreting Cells (PMID 37632306)
- [carvone results in increased glutathione metabolic process] which results in decreased abundance of Glutathione, in Tissues (PMID 27750016)
- [Chlorpyrifos results in increased glutathione metabolic process] which results in decreased abundance of Glutathione, in Intestines (PMID 30423371)
- Curcumin inhibits the reaction [[bisphenol AF affects glutathione metabolic process] which results in decreased abundance of Glutathione], in Embryo, Nonmammalian (PMID 37423901)
- Dinitrochlorobenzene inhibits the reaction [[Arsenic affects glutathione metabolic process] which results in decreased secretion of Glutathione], in Hepatocytes, Cells, Cultured, Extracellular Fluid (PMID 32470611)
- [fenbuconazole affects glutathione metabolic process] which results in increased abundance of Glutathione, in Embryo, Nonmammalian (PMID 35218879)
- [fluxapyroxad affects glutathione metabolic process] which results in increased abundance of Glutathione, in Embryo, Nonmammalian (PMID 32434089)
- glimepiride inhibits the reaction [[Alloxan affects glutathione metabolic process] which results in increased abundance of Glutathione], in Insulin-Secreting Cells (PMID 36089001)
- Glutathione Disulfide promotes the reaction [[Arsenic affects glutathione metabolic process] which results in increased abundance of Glutathione], in Hepatocytes, Cells, Cultured, Intracellular Space (PMID 32470611)
- Glutathione promotes the reaction [[Arsenic affects glutathione metabolic process] which results in increased abundance of Glutathione], in Hepatocytes, Cells, Cultured, Intracellular Space (PMID 32470611)
- [Glyphosate affects glutathione metabolic process] which results in decreased abundance of Glutathione, in Brain (PMID 33220538)
- morin inhibits the reaction [[butylparaben affects glutathione metabolic process] which results in decreased abundance of Glutathione], in Insulin-Secreting Cells (PMID 37632306)
- nimbin analog inhibits the reaction [[Alloxan affects glutathione metabolic process] which results in increased abundance of Glutathione], in Insulin-Secreting Cells (PMID 36089001)
- [nonylphenol affects glutathione metabolic process] which results in decreased abundance of Glutathione, in Liver (PMID 34843692)
- [Okadaic Acid affects glutathione metabolic process] which results in decreased abundance of Glutathione, in Embryo, Nonmammalian (PMID 35577138)
- [[[Polystyrenes results in increased abundance of Microplastics analog] which co-treated with Arsenic] affects glutathione metabolic process] which results in decreased abundance of Glutathione, in Intestines (PMID 39603049)
- [potassium chromate(VI) results in increased abundance of Chromium] affects the reaction [[[Arsenic Trioxide results in increased abundance of Arsenic] which affects glutathione metabolic process] which results in increased abundance of Glutathione], in Liver (PMID 38402821)
- [[potassium chromate(VI) results in increased abundance of Chromium] which affects glutathione metabolic process] which affects the abundance of Glutathione, in Liver (PMID 38402821)
- [prothioconazole results in increased glutathione metabolic process] which results in decreased abundance of Glutathione, in Embryo, Nonmammalian (PMID 31574395)
- [Smoke affects glutathione metabolic process] which results in decreased abundance of Glutathione, in Embryo, Nonmammalian (PMID 39461675)
- [Sodium Fluoride co-treated with Arsenic Trioxide] promotes the reaction [[Amoxicillin affects glutathione metabolic process] which results in increased abundance of Glutathione], in Kidney (PMID 39910692)
- [[Sodium Fluoride results in increased abundance of Fluorides] which affects glutathione metabolic process] which results in decreased abundance of Glutathione, in Liver (PMID 31195325)
- [tris(1,3-dichloro-2-propyl)phosphate results in increased glutathione metabolic process] which results in decreased abundance of Glutathione, in Liver (PMID 29149642)
- [[[Arsenic Trioxide results in increased abundance of Arsenic] co-treated with [Sodium Fluoride results in increased abundance of Fluorides]] affects lipid catabolic process] which results in increased abundance of Glutathione, in Liver (PMID 31195325)
- Glutathione inhibits the reaction [Paraquat results in increased reactive oxygen species biosynthetic process] (PMID 29723724)
